ACR (acrosin)
Signalling relations curated in SPIKE. Organism: Homo sapiens.

- Upstream: E2F4 activates (+) ACR by transcription regulation. Generated from Curie catalysis cre1087 and reaction () [Calzone 2008, PMID 18319725]